MP 412
Homo sapiens, Comparative Toxicogenomics Database, MeSH C525087

Effects on cell and tissue processes:
- MP 412 results in increased positive regulation of cell death, in Mammary Glands, Human, Cell Line, Tumor (PMID 25330770)
